MNXR95463: Adenosine transport (1:2 Na/Adn cotransport)

Reaction: adenosine [side 1] + 2 Na(+) [side 1] = adenosine [side 2] + 2 Na(+) [side 2]
Mass and charge balanced. Transport between compartments.
Compounds:
- adenosine (MNXM1105760; chebi:16335), C10H13N5O4, charge 0, SMILES NC1=NC=NC2=C1N=CN2[C@@H]1O[C@H](CO)[C@@H](O)[C@H]1O
- Na(+) (MNXM27; chebi:29101), Na, charge 1, SMILES [Na+]

The same reaction in each source database:
- BiGG ADNt5 (Adenosine transport (1:2 Na/Adn cotransport)): Adenosine [cytosol] + 2 Sodium [cytosol] = Adenosine [extracellular] + 2 Sodium [extracellular]
- Rhea 69911: adenosine(out) + 2 Na(+)(out) = adenosine(in) + 2 Na(+)(in)
- VMH ADNt5le: 2 Sodium [extracellular] + Adenosine [extracellular] => 2 Sodium [cytosol] + Adenosine [cytosol]
